# AQP6
Organism: Homo sapiens
Protein name: Aquaporin-6

Ligands in cell-cell communication lists:
1. CALM1 (Calmodulin-1): listed by CellTalkDB, LIANA consensus, LRdb, OmniPath ligrecextra, iTALK; PMID 32196115
2. CALM3 (Calmodulin-3): listed by CellTalkDB, LIANA consensus, LRdb, OmniPath ligrecextra, iTALK; PMID 32196115
3. CALM2 (Calmodulin-2): listed by CellTalkDB, LRdb, OmniPath ligrecextra, iTALK; PMID 32196115